Ortholog: U6 snRNA-associated Sm-like protein LSm5
KEGG ortholog K12624
Symbol: LSM5

[Pathways]
* RNA degradation (map03018)
* Spliceosome (map03040)

[Functional classification]
* KEGG Orthology (KO) > Brite Hierarchies > Protein families: genetic information processing > Messenger RNA biogenesis
* KEGG Orthology (KO) > Brite Hierarchies > Protein families: genetic information processing > Spliceosome
* Messenger RNA biogenesis > Eukaryotic type > mRNA surveillance and transport factors > mRNA cycle factors > P-body specific factors
* Messenger RNA biogenesis > Eukaryotic type > mRNA degradation factors > 5'-3' decay > Lsm complex
* Spliceosome > Complex B > U4/U6.U5 tri-snRNP components > LSm proteins

[Genes in model organisms]
* Homo sapiens (human): LSM5
* Mus musculus (house mouse): Lsm5
* Drosophila melanogaster (fruit fly): CG6610
* Caenorhabditis elegans (nematode): lsm-5
* Saccharomyces cerevisiae (budding yeast): LSM5
* Arabidopsis thaliana (thale cress): SAD1
* Rattus norvegicus (rat): Lsm5l1, 134479504, Lsm5
* Danio rerio (zebrafish): lsm5
* Schizosaccharomyces pombe (fission yeast): lsm5
* Oryza sativa japonica (Japanese rice): 4338670

[Cross-references]
* COG: COG1958

[References]
* Kufel J et al. Nuclear pre-mRNA decapping and 5' degradation in yeast require the Lsm2-8p complex. Mol Cell Biol 24:9646-57 (2004) PMID:15485930
